appa (ZFIN:ZDB-GENE-000616-13)
GO-CAM causal activity model. Organism: Danio rerio.

Annotated activities:
- appa acts causally upstream of or within vasculature development [genetic interaction: PMID 24040383]
- appa acts causally upstream of or within central nervous system development [mutant phenotype: PMID 23236467]
- appa acts causally upstream of or within convergent extension [genetic interaction: PMID 19664615]